1,4-dihydroxy-2-naphthoate biosynthesis in Proteus mirabilis (strain HI4320)

Class: Quinol/quinone metabolism

Sub-pathway: 1,4-dihydroxy-2-naphthoate from chorismate
Step 2 of 7: 2-succinyl-5-enolpyruvyl-6-hydroxy-3-cyclohexene-1-carboxylate synthase, gene menD (PMI1745), UniProt B4EZ42, EC 2.2.1.9
  isochorismate + 2-oxoglutarate + H(+) = 5-enolpyruvoyl-6-hydroxy-2-succinyl-cyclohex-3-ene-1-carboxylate + CO2 [RHEA:25593]
  Cofactors: Mg(2+), Mn(2+), thiamine diphosphate
  Evidence for the pathway: by sequence model
Step 4 of 7: o-succinylbenzoate synthase, gene menC (PMI1742), UniProt B4EZ39, EC 4.2.1.113
  (1R,6R)-6-hydroxy-2-succinyl-cyclohexa-2,4-diene-1-carboxylate = 2-succinylbenzoate + H2O [RHEA:10196]
  Cofactors: a divalent metal cation
  Function: Converts 2-succinyl-6-hydroxy-2,4-cyclohexadiene-1-carboxylate (SHCHC) to 2-succinylbenzoate (OSB).
  Evidence for the pathway: by sequence model
